rgs3a (ZFIN:ZDB-GENE-040801-150)
Organism: Danio rerio
Type: Gene Ontology causal activity model

Annotated activities:
- rgs3a acts causally upstream of or within regulation of Wnt signaling pathway, calcium modulating pathway [genetic interaction: PMID 20628572]
- rgs3a acts causally upstream of or within negative regulation of Wnt signaling pathway, calcium modulating pathway [mutant phenotype: PMID 20628572]
- rgs3a acts causally upstream of or within somite development [genetic interaction: PMID 20628572]